iCHOv1_DG44: Anaplerotic Reactions
Organism: Cricetulus griseus
1 reaction and 2 genes.
The model file names no subsystems; reactions are grouped by the subsystem or pathway that their identifiers have in BiGG, VMH, KEGG or MetaCyc, so a group may be only a fragment of its pathway.

reaction | equation | compartment | EC | gene rule | PMID
PPA: Inorganic diphosphatase | H2O + Diphosphate => H+ + 2 Phosphate | cytosol | 3.6.1.1 | Ppa1 or Lhpp | -

Genes: Ppa1, Lhpp